mucin degradation locus of Bacteroides thetaiotaomicron (PUL0383)

Experimentally studied polysaccharide utilization locus (dbCAN-PUL).
Substrate: mucin
Direction: degradation
Organism: Bacteroides thetaiotaomicron
Genome: AE015928.1, 5739541-5749363
Loci: BT_4355-BT_4359
Evidence: microarray, qPCR
PMID: 18996345
CAZyme families: GH89
Paper: Mucosal glycan foraging enhances fitness and transmission of a saccharolytic human gut bacterial symbiont. 18996345, Cell Host Microbe. 2008 Nov 13;4(5):447-57. doi: 10.1016/j.chom.2008.09.007.

The distal human gut is a microbial bioreactor that digests complex carbohydrates. The strategies evolved by gut microbes to sense and process diverse glycans have important implications for the assembly and operation of this ecosystem. The human gut-derived bacterium Bacteroides thetaiotaomicron forages on both host and dietary glycans. Its ability to target these substrates resides in 88 polysaccharide utilization loci (PULs), encompassing 18% of its genome. Whole genome transcriptional profiling and genetic tests were used to define the mechanisms underlying host glycan foraging in vivo and in vitro. PULs that target all major classes of host glycans were identified. However, mucin O-glycans are the principal host substrate foraged in vivo. Simultaneous deletion of five genes encoding ECF-sigma transcription factors, which activate mucin O-glycan utilization, produces defects in bacterial persistence in the gut and in mother-to-offspring transmission. Thus, PUL-mediated glycan catabolism is an important component in gut colonization and may impact microbiota ecology.

Genes in order:

BT_4355, 1-576 (-): transcription factor, GerE,DBD-SUPERFAMILY + 0039939
BT_4356, 707-1735 (+): signal transduction protein, FecR
BT_4357, 1896-5432 (+): transporter, TC 1.B.14.6.1
BT_4358, 5467-7353 (+): SusD homolog
BT_4359, 7589-9823 (+): CAZyme, GH89